UDP-N-acetyl-D-galactosamine + IV2Fuc-nLc4Cer <=> UDP + Type II A antigen
KEGG reaction R06187

[Equation]
UDP-N-acetyl-D-galactosamine + IV2Fuc-nLc4Cer <=> UDP + Type II A antigen

[Pathways]
Glycosphingolipid biosynthesis - lacto and neolacto series (map00601)
Metabolic pathways (map01100)

[Enzymes]
glycoprotein-fucosylgalactoside alpha-N-acetylgalactosaminyltransferase (EC 2.4.1.40)

[Orthologs]
histo-blood group ABO system transferase (ABO, K00709): human ABO
